# O-antigen chain-terminating methyltransferase
KEGG ortholog K24659
Symbol: wbdD
EC: 2.1.1.-
